Celecoxib Action Pathway
Source: PathBank, through Pathway Commons. Organism: Homo sapiens.
Genes (34): ADH1A, ADH1B, AKR1C3, ALOX12, ALOX12B, ALOX15, ALOX15B, ALOX5, CBR1, CYP2B6, CYP2C8, CYP2C9, CYP2E1, CYP2J2, CYP2U1, CYP3A4, CYP4A11, CYP4F2, CYP4F3, CYP4F8, EPHX2, GGT1, GPX1, LTA4H, LTC4S, PLA2G4B, PRXL2B, PTGDS, PTGES, PTGIS, PTGS1, PTGS2, TBXAS1, UGT1A10
Small molecules (71): (5Z,11Z,14Z)-8,9-dihydroxyicosatrienoic acid; (5Z,8Z,11Z)-14,15-dihydroxyicosatrienoic acid; (5Z,8Z,14Z)-11,12-dihydroxyicosatrienoic acid; 1-myristoyl-sn-glycero-3-phosphocholine; 11,12,15-THETA; 11,12-EET; 11,14,15-trihydroxy-(5Z,8Z,12E)-icosatrienoic acid; 11-dehydro-thromboxane B2; 11-epi-prostaglandin F2alpha; 11H-14,15-EETA; 12(R)-HETE; 12(R)-HPETE; 12(S)-HETE; 12(S)-HPETE; 12-dehydro-leukotriene B4; 12-oxo-ETE; 13,14-dihydro-Delta(12)-prostaglandin J2; 14,15-EET; 15(S)-HETE; 15(S)-HPETE; 15-deoxy-Delta(12,14)-prostaglandin J2; 15H-11,12-EETA; 16(R)-HETE; 19(S)-HETE; 2,3-dinor-8-epi-prostaglandin F1alpha; 2,3-dinor-8-epi-prostaglandin F2alpha; 20-HETE; 20-hydroxy-20-oxoleukotriene B4; 20-hydroxy-leukotriene B4; 5(S)-HETE; 5,6-DHET; 5,6-EET; 5,6-Ep-15S-HETE; 5-HPETE; 5-oxo-ETE; 6-oxoprostaglandin E1; 6-oxoprostaglandin F1alpha; 8(S)-HETE; 8(S)-HPETE; 8,9-EET; 8beta-prostane; Carboxylic acid celecoxib; L-glutamic acid; Lecithin; PC(14:0/20:4(5Z,8Z,11Z,14Z)); UDP; UDP-alpha-D-glucuronic acid; alpha-L-Fucp-(1->2)-[alpha-D-Galp-(1->3)]-beta-D-Galp-(1->3)-alpha-D-GalpNAcO[CH2]6CH=CH2; arachidonic acid; celecoxib; celecoxib glucuronide; dioxygen; glutathione; glutathione disulfide; leukotriene A4; leukotriene B4; leukotriene C4; leukotriene D4; prostaglandin A2; prostaglandin B2; prostaglandin C2; prostaglandin D2; prostaglandin E2; prostaglandin F2alpha; prostaglandin G2; prostaglandin H2; prostaglandin I2; prostaglandin J2; thromboxane A2; thromboxane B2; water
These relations were computed from reaction records, so a cited paper may support only one of the underlying steps.

Binary relations derived from the pathway's reactions:
- ALOX15 catalyses a step that precedes the step catalysed by GPX1 [PMID 1662607, 2217179, 2318885, 2377602, 2501828, 6816802 and 6 more].
- ALOX5 catalyses a step that precedes the step catalysed by GPX1 [PMID 3006030, 3118366, 3164719, 6816802, 8428933, 10549853 and 3 more]; LTA4H [PMID 1897988, 2995393, 3006030, 3118366, 3164719, 6322165 and 13 more].
- PLA2G4B catalyses a step that precedes the step catalysed by ALOX12, ALOX15, ALOX15B, ALOX5.
- PTGDS catalyses a step that precedes the step catalysed by AKR1C3 [PMID 8093029].
- PTGS1 catalyses a step that precedes the step catalysed by PTGES [PMID 1907252, 10922363, 11847219, 14511332]; PTGIS [PMID 1380156, 1907252, 2120373, 2491846, 4514999, 7947975 and 4 more]; PTGS2 [PMID 1380156, 4514999, 4521806, 4776443, 7947975, 9139685 and 9 more]; TBXAS1 [PMID 945611, 1380156, 1907252, 4514999, 7925341, 7947975 and 4 more].
- PTGS2 catalyses a step that precedes the step catalysed by PTGES [PMID 1907252, 10922363, 11847219, 14511332, 16373578]; PTGIS [PMID 1380156, 1907252, 2120373, 2491846, 4514999, 7947975 and 5 more]; PTGS1 [PMID 1380156, 4514999, 4521806, 4776443, 7947975, 9139685]; TBXAS1 [PMID 945611, 1380156, 4514999, 7925341, 7947975, 9139685 and 4 more].
- 5-HPETE is consumed under control of ALOX5, GPX1.
- Each of Lecithin, PC(14:0/20:4(5Z,8Z,11Z,14Z)), 1-myristoyl-sn-glycero-3-phosphocholine is consumed under control of PLA2G4B.
- 11,12-EET is consumed under control of EPHX2.
- alpha-L-Fucp-(1->2)-[alpha-D-Galp-(1->3)]-beta-D-Galp-(1->3)-alpha-D-GalpNAcO[CH2]6CH=CH2 is consumed under control of ADH1A, ADH1B.
- dioxygen is consumed under control of CYP2U1, CYP4A11, CYP4F8.
- prostaglandin E2 is consumed under control of CBR1 [PMID 7005231, 18493841].
- prostaglandin H2 is consumed under control of PRXL2B [PMID 18006499, 20950588]; PTGDS [PMID 20667974]; PTGES [PMID 10922363, 12835322, 18682561]; PTGIS [PMID 15115769, 17641676]; TBXAS1 [PMID 7925341, 11297515, 11465543, 18264100].
- prostaglandin D2 is consumed under control of AKR1C3 [PMID 3862115, 15047184, 19010312, 19997560, 20036328].
- 15(S)-HPETE is consumed under control of CYP2C8; GPX1 [PMID 2501828].
- leukotriene B4 is consumed under control of CYP4F2 [PMID 9539102, 9799565].
- leukotriene A4 is consumed under control of LTA4H [PMID 2995393, 6490615]; LTC4S [PMID 7937884, 8052639].
- arachidonic acid is consumed under control of ALOX12B [PMID 30258081]; ALOX12 [PMID 17027136]; ALOX15B, CYP2E1, CYP2J2, CYP2U1, CYP4F8, PLA2G4B; ALOX15 [PMID 8305483, 23872364]; ALOX5 [PMID 18295198, 18951527, 30258081]; CYP2B6, CYP2C8 [PMID 12675279]; CYP4A11, CYP4F3 [PMID 30259074]; PTGS1 [PMID 9266823, 10718109, 12538810, 12545150, 16141368, 20933508]; PTGS2 [PMID 8621535, 9266823, 10718109, 12538810, 18297109, 21857970 and 1 more].
- glutathione is consumed under control of GPX1 [PMID 10833429, 10919671, 12398934, 12829378, 23152058, 25047527]; LTC4S.
- leukotriene C4 is consumed under control of GGT1 [PMID 6122208, 21447318].
- Each of UDP-alpha-D-glucuronic acid, Carboxylic acid celecoxib is consumed under control of UGT1A10.
- prostaglandin G2 is consumed under control of PTGS1, PTGS2 [PMID 1380156, 4514999, 7947975, 9139685].
- Each of 11H-14,15-EETA, 15H-11,12-EETA is consumed under control of CYP2C8.
- Each of 14,15-EET, 5,6-EET, 8,9-EET is consumed under control of EPHX2 [PMID 12468260, 15096040].
- celecoxib is consumed under control of CYP2C9 [PMID 17681167, 19082874]; CYP3A4.
- 5-HPETE is used to produce 5(S)-HETE, glutathione disulfide, leukotriene A4.
- Each of Lecithin, PC(14:0/20:4(5Z,8Z,11Z,14Z)) is used to produce 1-myristoyl-sn-glycero-3-phosphocholine, arachidonic acid.
- 11,12-EET is used to produce (5Z,8Z,14Z)-11,12-dihydroxyicosatrienoic acid.
- alpha-L-Fucp-(1->2)-[alpha-D-Galp-(1->3)]-beta-D-Galp-(1->3)-alpha-D-GalpNAcO[CH2]6CH=CH2 is used to produce Carboxylic acid celecoxib.
- dioxygen is used to produce 20-HETE, water.
- prostaglandin E2 is used to produce prostaglandin F2alpha [PMID 7005231, 18493841]; prostaglandin A2 [PMID 2717650, 5903721].
- prostaglandin I2 is used to produce 6-oxoprostaglandin F1alpha [PMID 15115769].
- prostaglandin H2 is used to produce prostaglandin E2 [PMID 10922363, 12835322, 18682561]; prostaglandin I2 [PMID 15115769, 17641676]; prostaglandin F2alpha [PMID 10622721, 14979715, 16475787, 18006499, 20950588]; prostaglandin D2 [PMID 11672424, 12627223, 20667974]; thromboxane A2 [PMID 7925341, 11465543].
- prostaglandin D2 is used to produce prostaglandin J2 [PMID 11907120]; 11-epi-prostaglandin F2alpha [PMID 3862115, 15047184].
- 12(S)-HPETE is used to produce 12(S)-HETE [PMID 6816802, 8428933, 11115402]; 12-oxo-ETE.
- thromboxane A2 is used to produce thromboxane B2 [PMID 1059088, 11297515].
- 15(S)-HPETE is used to produce 15(S)-HETE [PMID 2501828]; 11H-14,15-EETA, 15H-11,12-EETA, 5,6-Ep-15S-HETE, glutathione disulfide.
- 20-hydroxy-leukotriene B4 is used to produce 20-hydroxy-20-oxoleukotriene B4.
- leukotriene B4 is used to produce 20-hydroxy-leukotriene B4 [PMID 9539102, 9799565]; 12-dehydro-leukotriene B4 [PMID 8394361, 8576264, 9461497].
- leukotriene A4 is used to produce leukotriene B4 [PMID 2995393, 6490615]; leukotriene C4 [PMID 7937884, 8052639].
- arachidonic acid is used to produce 11,12-EET, 12(R)-HPETE, 12(S)-HPETE, 14,15-EET, 15(S)-HPETE, 16(R)-HETE, 19(S)-HETE, 20-HETE, 5,6-EET, 5-HPETE, 8(S)-HPETE, 8,9-EET, 8beta-prostane, Lecithin, PC(14:0/20:4(5Z,8Z,11Z,14Z)), prostaglandin G2, water.
- glutathione is used to produce 15(S)-HETE, 5(S)-HETE, glutathione disulfide, leukotriene C4.
- leukotriene C4 is used to produce L-glutamic acid; leukotriene D4 [PMID 6122208, 21447318].
- Each of UDP-alpha-D-glucuronic acid, Carboxylic acid celecoxib is used to produce UDP, celecoxib glucuronide.
- prostaglandin J2 is used to produce 13,14-dihydro-Delta(12)-prostaglandin J2 [PMID 11907120].
- prostaglandin C2 is used to produce prostaglandin B2 [PMID 234423, 11301410].
- prostaglandin G2 is used to produce prostaglandin H2 [PMID 1380156, 4514999, 7947975, 9139685].
- prostaglandin A2 is used to produce prostaglandin C2 [PMID 234423, 11301410].
- 13,14-dihydro-Delta(12)-prostaglandin J2 is used to produce 15-deoxy-Delta(12,14)-prostaglandin J2 [PMID 11907120].
- 6-oxoprostaglandin F1alpha is used to produce 6-oxoprostaglandin E1.
- 5(S)-HETE is used to produce 5-oxo-ETE [PMID 1326548].
- thromboxane B2 is used to produce 11-dehydro-thromboxane B2 [PMID 3461463, 3823488, 8200461].
- 8beta-prostane is used to produce 2,3-dinor-8-epi-prostaglandin F1alpha, 2,3-dinor-8-epi-prostaglandin F2alpha.
- 11H-14,15-EETA is used to produce 11,14,15-trihydroxy-(5Z,8Z,12E)-icosatrienoic acid.
- 12(R)-HPETE is used to produce 12(R)-HETE [PMID 6816802, 8428933, 11115402].
- 14,15-EET is used to produce (5Z,8Z,11Z)-14,15-dihydroxyicosatrienoic acid [PMID 12468260, 15096040].
- 15H-11,12-EETA is used to produce 11,12,15-THETA.
- 5,6-EET is used to produce 5,6-DHET [PMID 12468260, 15096040].
- 8(S)-HPETE is used to produce 8(S)-HETE.
- 8,9-EET is used to produce (5Z,11Z,14Z)-8,9-dihydroxyicosatrienoic acid [PMID 12468260, 15096040].
- celecoxib is used to produce alpha-L-Fucp-(1->2)-[alpha-D-Galp-(1->3)]-beta-D-Galp-(1->3)-alpha-D-GalpNAcO[CH2]6CH=CH2.
- 5,6-Ep-15S-HETE is used to produce leukotriene A4.
- 1-myristoyl-sn-glycero-3-phosphocholine is used to produce Lecithin, PC(14:0/20:4(5Z,8Z,11Z,14Z)).
- Each of ADH1A, ADH1B controls production of Carboxylic acid celecoxib.
- AKR1C3 controls production of 11-epi-prostaglandin F2alpha [PMID 3862115, 15047184].
- ALOX12 controls production of 12(S)-HPETE [PMID 2217179, 2318885, 2377602, 8334154].
- ALOX12B controls production of 12(R)-HPETE [PMID 9618483].
- ALOX15 controls production of 15(S)-HPETE [PMID 1662607, 8334154, 11839751, 17662651, 18570379].
- ALOX15B controls production of 8(S)-HPETE.
- ALOX5 controls production of 5-HPETE; leukotriene A4 [PMID 3006030, 3118366, 3164719].
- CBR1 controls production of prostaglandin F2alpha [PMID 7005231, 18493841].
- CYP2B6 controls production of 11,12-EET [PMID 8651708]; 14,15-EET, 5,6-EET, 8,9-EET [PMID 8631948, 8651708, 8913342, 11451964].
- CYP2C8 controls production of 11,12,15-THETA, 11,14,15-trihydroxy-(5Z,8Z,12E)-icosatrienoic acid, 11H-14,15-EETA, 15H-11,12-EETA, 16(R)-HETE.
- Each of CYP2C9, CYP3A4 controls production of alpha-L-Fucp-(1->2)-[alpha-D-Galp-(1->3)]-beta-D-Galp-(1->3)-alpha-D-GalpNAcO[CH2]6CH=CH2.
- Each of CYP2E1, CYP2J2 controls production of 19(S)-HETE.
- CYP2U1 controls production of 19(S)-HETE, water; 20-HETE [PMID 9618440, 12432928, 14660610, 15258110, 15611369].
- CYP4A11 controls production of water; 20-HETE [PMID 9618440, 12432928, 14660610, 15258110, 15611369, 30259074].
- CYP4F2 controls production of 20-hydroxy-leukotriene B4 [PMID 9539102, 9799565].
- CYP4F3 controls production of 20-HETE [PMID 30259074].
- CYP4F8 controls production of 20-HETE, water.
- EPHX2 controls production of (5Z,11Z,14Z)-8,9-dihydroxyicosatrienoic acid, (5Z,8Z,11Z)-14,15-dihydroxyicosatrienoic acid, (5Z,8Z,14Z)-11,12-dihydroxyicosatrienoic acid, 5,6-DHET [PMID 12468260, 15096040].
- GGT1 controls production of L-glutamic acid; leukotriene D4 [PMID 6122208, 21447318].
- GPX1 controls production of 15(S)-HETE [PMID 2501828]; glutathione disulfide; 5(S)-HETE [PMID 6816802, 8428933, 10549853, 11115402].
- LTA4H controls production of leukotriene B4 [PMID 2827578, 2995393, 6490615, 17371808, 20840853].
- LTC4S controls production of leukotriene C4 [PMID 7937884, 8052639, 10666225].
- PLA2G4B controls production of 1-myristoyl-sn-glycero-3-phosphocholine, Lecithin, PC(14:0/20:4(5Z,8Z,11Z,14Z)), arachidonic acid.
- PRXL2B controls production of prostaglandin F2alpha [PMID 18006499, 20950588].
- PTGDS controls production of prostaglandin D2 [PMID 20667974].
- PTGES controls production of prostaglandin E2 [PMID 10922363, 12835322, 17369862, 18682561, 19428335, 20042640].
- PTGIS controls production of prostaglandin I2 [PMID 15115769, 17641676].
- Each of PTGS1, PTGS2 controls production of prostaglandin H2 [PMID 1380156, 4514999, 7947975, 9139685]; prostaglandin G2 [PMID 4521806, 4776443].
- TBXAS1 controls production of thromboxane A2 [PMID 7925341, 11465543].
- UGT1A10 controls production of UDP [PMID 18052085, 19545173, 27556486]; celecoxib glucuronide.
- Each of 5-HPETE, 15(S)-HPETE, leukotriene A4 reacts with glutathione.
- dioxygen reacts with arachidonic acid.
- arachidonic acid reacts with 1-myristoyl-sn-glycero-3-phosphocholine.
- UDP-alpha-D-glucuronic acid reacts with Carboxylic acid celecoxib.